HDAC9: pathway-derived functional interactions
Reactome functional interaction network. Organism: Homo sapiens.

HDAC9 is acted on by [expression control] EP300, FOXA1, MEF2A, MEF2C.
HDAC9 is functionally linked, without direction, to [same complex, shared input] NCOR1, NCOR2, RBPJ, SNW1, TBL1X, TBL1XR1.
HDAC9 is functionally linked, without direction, to [shared input] NOTCH1.